Fatty acid beta-oxidation in Xenopus tropicalis (Western clawed frog) (Silurana tropicalis)

Class: Lipid metabolism

Member: Acetyl-CoA acetyltransferase, mitochondrial, gene acat1, UniProt Q5BKN8, EC 2.3.1.9
  2 acetyl-CoA <=> acetoacetyl-CoA + CoA [RHEA:21036]
  propanoyl-CoA + acetyl-CoA <=> 2-methyl-3-oxobutanoyl-CoA + CoA [RHEA:30719]
  Location: Mitochondrion
  Function: This is one of the enzymes that catalyzes the last step of the mitochondrial beta-oxidation pathway, an aerobic process breaking down fatty acids into acetyl-CoA. Using free coenzyme A/CoA, catalyzes the thiolytic cleavage of medium- to long-chain 3-oxoacyl-CoAs into acetyl-CoA and a fatty acyl-CoA shortened by two carbon atoms. The activity of the enzyme is reversible and it can also catalyze the condensation of two acetyl-CoA molecules into acetoacetyl-CoA. Thereby, it plays a major role in ketone body metabolism.
  Evidence for the pathway: by similarity
Member: Carnitine O-palmitoyltransferase 2, mitochondrial, gene cpt2, UniProt Q6P4X5, EC 2.3.1.21
  O-hexadecanoyl-(R)-carnitine + CoA => (R)-carnitine + hexadecanoyl-CoA [RHEA:12661]
  octanoyl-CoA + (R)-carnitine = O-octanoyl-(R)-carnitine + CoA [RHEA:17177]
  decanoyl-CoA + (R)-carnitine = O-decanoyl-(R)-carnitine + CoA [RHEA:44828]
  dodecanoyl-CoA + (R)-carnitine = O-dodecanoyl-R-carnitine + CoA [RHEA:40279]
  tetradecanoyl-CoA + (R)-carnitine = O-tetradecanoyl-(R)-carnitine + CoA [RHEA:44832]
  (R)-carnitine + octadecanoyl-CoA = O-octadecanoyl-(R)-carnitine + CoA [RHEA:44840]
  eicosanoyl-CoA + (R)-carnitine = O-eicosanoyl-(R)-carnitine + CoA [RHEA:44844]
  (9Z)-tetradecenoyl-CoA + (R)-carnitine = O-(9Z)-tetradecenoyl-(R)-carnitine + CoA [RHEA:44848]
  (5Z)-tetradecenoyl-CoA + (R)-carnitine = O-(5Z)-tetradecenoyl-(R)-carnitine + CoA [RHEA:44852]
  (R)-carnitine + (9Z)-octadecenoyl-CoA = O-(9Z)-octadecenoyl-(R)-carnitine + CoA [RHEA:44856]
  4,8-dimethylnonanoyl-CoA + (R)-carnitine = O-4,8-dimethylnonanoyl-(R)-carnitine + CoA [RHEA:44860]
  Location: Mitochondrion inner membrane; Peripheral membrane protein; Matrix side
  Function: Involved in the intramitochondrial synthesis of acylcarnitines from accumulated acyl-CoA metabolites. Reconverts acylcarnitines back into the respective acyl-CoA esters that can then undergo beta-oxidation, an essential step for the mitochondrial uptake of long-chain fatty acids and their subsequent beta-oxidation in the mitochondrion. Active with medium (C8-C12) and long-chain (C14-C18) acyl-CoA esters.
  Evidence for the pathway: by similarity
